Caption: PSUB, PMUL, and PADD are a subtraction, multiplication, and addition activation node, respectively. Knowledge features such as pathway, Pfam, ECR, regulatory regions are shown in the gray boxes. (a) pathway-based mutation profiles (b) Pfam-based mutation profiles (c) ECR-based mutation profiles (d) regulatory-based mutation profiles
Paper: BINNING SOMATIC MUTATIONS BASED ON BIOLOGICAL KNOWLEDGE FOR PREDICTING SURVIVAL: AN APPLICATION IN RENAL CELL CARCINOMA. Dokyoon Kim, et al. Pac Symp Biocomput. :96-107. PMC4299944, F3
Pathway figure: BINNING SOMATIC MUTATIONS BASED ON BIOLOGICAL KNOWLEDGE FOR PREDICTING SURVIVAL: AN APPLICATION IN RENAL CELL CARCINOMA
